mRNA-binding proteins in trophozoite and schizonts

Organism: Plasmodium falciparum 3D7
Source: Malaria Parasite Metabolic Pathways (MPMP)

Proteins in the map:
- PF3D7_1006800: G-strand-binding protein 2
- PF3D7_1359400: Cugbp Elav-like family member 1
- PF3D7_1409800: CUGBP Elav-like family member 2
- PF3D7_0916700: RNA-binding protein musashi, putative
- PF3D7_0823200: RNA-binding protein, putative
- PF3D7_0929200: RNA-binding protein, putative
- PF3D7_0629400: polyadenylate-binding protein 3, putative
- PF3D7_1330800: RNA-binding protein, putative
- PF3D7_1236100: clustered-asparagine-rich protein
- PF3D7_0105200: RAP01
- PF3D7_1346300
- PF3D7_1021900: PHAX domain-containing protein
- PF3D7_1006200: DNA/RNA-binding protein Alba 3
- PF3D7_1347500: DNA/RNA-binding protein Alba 4
- PF3D7_0703500: erythrocyte membrane-associated antigen
- PF3D7_1105800
- PF3D7_1107300: polyadenylate-binding protein-interacting protein 1, putative
- PF3D7_1474900: trailer hitch homolog, putative
- PF3D7_1118200
- PF3D7_0810600: ATP-dependent RNA helicase dbp1, putative
- PF3D7_0730400: imp1-like protein, putative
- PF3D7_1006000: IMP1-like protein, putative
- PF3D7_0811300
- PF3D7_0507600: protein caf40, putative
- PF3D7_0814200: DNA/RNA-binding protein Alba 1
- PF3D7_0728000: eukaryotic translation initiation factor 2 subunit alpha, putative
- PF3D7_1410600: eukaryotic translation initiation factor 2 subunit gamma, putative
- PF3D7_0716800: eukaryotic translation initiation factor 3 subunit I, putative
- PF3D7_0517700
- PF3D7_0111800: eukaryotic translation initiation factor 4E, putative
- PF3D7_1417200: CCR4-NOT transcription complex subunit not1, putative
- PF3D7_1224300: polyadenylate-binding protein 1, putative
- PF3D7_0615400: ribonuclease, putative
- PF3D7_1129400: RNA (cytosine-C(5))-methyltransferase, putative
- PF3D7_0503300: serine/arginine-rich splicing factor 12
- PF3D7_0525000
- PF3D7_0906600: zinc finger protein, putative
- PF3D7_1415800: ribosomal RNA small subunit methyltransferase a1

Category: Genetic Information Processing > Transcription - RNA modification and degradation
